A KEGG ortholog group

Functional classification:
KEGG Orthology (KO) > Brite Hierarchies > Protein families: genetic information processing > Membrane trafficking
Membrane trafficking > Endocytosis > Others > Insulin-like growth factor-binding proteins

The ortholog described above: insulin-like growth factor-binding protein 5
KEGG ortholog K23577
Symbol: IGFBP5

Genes in model organisms:
Homo sapiens (human): IGFBP5
Mus musculus (house mouse): Igfbp5
Rattus norvegicus (rat): Igfbp5
Danio rerio (zebrafish): igfbp5b, igfbp5a

Cross-references:
GO: 0005520

References:
Kiefer MC et al. Molecular cloning of a new human insulin-like growth factor binding protein. Biochem Biophys Res Commun 176:219-25 (1991) PMID:1850258
